Autophagy-Lysosomal Pathway as Potential Therapeutic Target in Parkinson’s Disease
Autophagy-Lysosomal Pathway as Potential Therapeutic Target in Parkinson’s Disease. Srinivasa Reddy Bonam, et al. Cells. 2021 Dec;10(12):3547. PMC8700067, F3

Autophagy impairment in PD. Impaired forms of autophagy have been observed in PD. Genetic mutations of α-syn are linked to impairment of the autophagy process. Many factors, such as genetic factors, defective mitochondrial trafficking, oxidative stress, dysfunctional ATP cycle, deregulated mitochondrial dynamics, and altered mitogenesis perturb healthy mitochondria. Damaged/dysfunctional mitochondria allow PINK1 to recruit PRKN, which in turn activates other essential proteins, such as OPTN and ubiquitin, Rab7 and others thus to initiate a quality control process, i.e., mitophagy. The function of the Rab7 is regulated by the TBC1D15/17 (belong to the TBC family with Rab-GAP functions), which is also regulate the shaping and target functions of isolation membrane by cross-linking with Fis1 and MAP1LC3B. The sequential steps of mitophagy are: formation of the phagophore, maturation into the mitoautophagosome, and fusion of the mitoautophagosome with the lysosome. Conventional autophagy also plays an essential role in (both naïve and aggregated) α-syn degradation. α-syn selectively binds to the pathogen-recognition receptor, TLR-4, which activates the downstream signaling pathway following NF-κB activation, to stimulate SQSTM1/p62 production. The SQSTM1 produced binds to the internalized α-syn and initiates the autophagy process. Dysregulation of the autophagy process leads to the accumulation of α-syn alongside SQSTM1. Apart from mitophagy and macroautophagy, CMA also selectively degrades α-syn, which contains a KFERQ-like motif. Selective CMA inhibition or altered CMA functioning affect α-syn degradation. Abbreviations not described in the text: Fis1, Mitochondrial fission 1 protein; GAP, GTPase-activating proteins; IKK, IκB kinase; MyD88, myeloid differentiation protein 88; Rab, Ras superfamily of small G proteins; TBC, Tre-2/Bub2/Cdc16; TIRAP, Toll-interleukin 1 receptor adaptor protein.

Candidate Homo sapiens genes, from OCR of the figure and alias matching: TLR4, TIRAP, MYD88, OPTN, PRKN, PINK1, SQSTM1, TBC1D15, HSPA8
